hypothetical protein (PA4177)

Organism: Pseudomonas aeruginosa PAO1
Location: Unknown
General function: metabolic process
Specific function: carbon-sulfur lyase activity